SLC7A14
Organism: Homo sapiens
Identifier: Q8TBB6
Protein name: Solute carrier family 7 member 14

Regulation collected from pathway and interaction resources:
- Binding partners, no direction known: YIPF6 [HINT, HuRI, IntAct; PMID 33961781, 32296183]

Intercellular roles and location: intracellular, receptor, transmembrane, transporter